Reaction: (5Z,8Z,11Z,14Z)-eicosatetraenoate (MNXM1107770) + O2 (MNXM735438) = leukotriene A4 (MNXM1371766) + H2O (WATER)
Mass and charge balanced.
Compounds:
- (5Z,8Z,11Z,14Z)-eicosatetraenoate (MNXM1107770; chebi:32395), C20H31O2, charge -1, SMILES CCCCC/C=C\C/C=C\C/C=C\C/C=C\CCCC(=O)[O-]
- O2 (MNXM735438; chebi:15379), O2, charge 0, SMILES O=O
- leukotriene A4 (MNXM1371766; chebi:57463), C20H29O3, charge -1, SMILES CCCCC/C=C\C/C=C\C=C\C=C\[C@@H]1O[C@H]1CCCC(=O)[O-]
- H2O (WATER; mnx:WATER), H2O, charge 0, SMILES [H]O[H]

The same reaction in each source database:
- KEGG: Arachidonate + Oxygen <=> Leukotriene A4 + H2O
- Rhea: (5Z,8Z,11Z,14Z)-eicosatetraenoate + O2 = leukotriene A4 + H2O
- SABIO-RK: O2 + Arachidonate = H2O + Leukotriene A4
- ModelSEED: O2 + Arachidonate = H2O + LTA4

Names: arachidonate 5-lipoxygenase; Arachidonate 5-lipoxygenase; R08527; arachidonate 12-lipoxygenase
EC numbers: 1.13.11.31 (arachidonate 12-lipoxygenase); 1.13.11.34 (arachidonate 5-lipoxygenase)
Source identifiers: KEGG R08527, Rhea 32307, SABIO-RK 14177, ModelSEED rxn12169
MetaNetX MNXR150312
